# IL36RN
Type: protein
Organism: Homo sapiens
Identifier: Q9UBH0
Protein name: Interleukin-36 receptor antagonist protein

Curated causal relations that act on it:
1. IL1F10 (Interleukin-1 family member 10) down-regulates the activity of IL36RN by binding.
  Evidence (PMID 31736959; Homo sapiens): IL-38 binds to IL-36R and IL-1RAcP, inhibiting the biologic function of IL-36